Norobtusifolin
KEGG compound C10379
Also called: 2-Hydroxychrysophanol

Properties
Formula: C15H10O5
Exact mass: 270.0528
Mol weight: 270.24

Classification
Lipids > PK  Polyketides > PK13 Aromatic polyketides > PK1304 Anthracenes and phenanthrenes
Phytochemical compounds > Polyketides > Anthraquinones > Anthraquinone type

Cross-references
CAS: 58322-78-4
PubChem: 12565
LIPIDMAPS: LMPK13040011
KNApSAcK: C00002847
NIKKAJI: J1.816.069B
